Curated chemical-gene interactions, Comparative Toxicogenomics Database
Organism: Homo sapiens

Interactions in context:
- [the compound binds to and results in decreased activity of CYSLTR1 protein] which affects the abundance of Calcium (PMID 10509933)

Compound: CP 199330 (MeSH C122098)
